dnaA (Chromosomal replication initiator protein DnaA, dnaA, UniProt B7V0N6)

Organism: Pseudomonas aeruginosa LESB58

Function
Plays an important role in the initiation and regulation of chromosomal replication. Binds to the origin of replication; it binds specifically double-stranded DNA at a 9 bp consensus (dnaA box): 5'-TTATC[CA]A[CA]A-3'. DnaA binds to ATP and to acidic phospholipids.